Organism: Arabidopsis thaliana
Source: PlantRegMap (part 4 of 8)

- AT3G05500, Rubber elongation factor protein (REF): ChIP-seq (seedling)
- AT3G05570, dipeptide transport ATP-binding protein: ChIP-seq (seedling)
- AT3G05625, Tetratricopeptide repeat (TPR)-like superfamily protein: ChIP-seq (seedling)
- PLDP2 (AT3G05630), phospholipase D P2: ChIP-seq (seedling)
- RLP33 (AT3G05660), receptor like protein 33: ChIP-seq (seedling)
- AT3G05670, RING/U-box protein: ChIP-seq (seedling)
- RECQI1 (AT3G05740), RECQ helicase l1: ChIP-seq (seedling)
- LON4 (AT3G05790), lon protease 4: ChIP-seq (seedling)
- APC11 (AT3G05870), anaphase-promoting complex/cyclosome 11: ChIP-seq (seedling)
- RCI2B (AT3G05890), Low temperature and salt responsive protein family: ChIP-seq (seedling)
- AT3G05920, Heavy metal transport/detoxification superfamily protein: ChIP-seq (seedling)
- AT3G05936, uncharacterized protein: ChIP-seq (seedling)
- AT3G05940, organic solute transporter ostalpha protein (DUF300): ChIP-seq (seedling)
- AT3G06070, uncharacterized protein: ChIP-seq (seedling)
- AT3G06150, cytochrome P450 family protein: ChIP-seq (seedling)
- AT3G06280, F-box associated ubiquitination effector family protein: ChIP-seq (seedling)
- SAC3B (AT3G06290), SAC3/GANP/Nin1/mts3/eIF-3 p25 family: ChIP-seq (seedling)
- P4H2 (AT3G06300), P4H isoform 2: ChIP-seq (seedling)
- AT3G06320, Ribosomal protein L33 family protein: ChIP-seq (seedling)
- MEE32 (AT3G06350), dehydroquinate dehydratase, putative / shikimate dehydrogenase: ChIP-seq (seedling)
- CHR11 (AT3G06400), chromatin-remodeling protein 11: ChIP-seq (seedling)
- AT3G06410, Zinc finger C-x8-C-x5-C-x3-H type family protein: ChIP-seq (seedling)
- AT3G06470, GNS1/SUR4 membrane protein family: ChIP-seq (seedling)
- A/N-InvC (AT3G06500), Plant neutral invertase family protein: ChIP-seq (seedling)
- SFR2 (AT3G06510), Glycosyl hydrolase superfamily protein: ChIP-seq (seedling)
- AT3G06600, uncharacterized protein: ChIP-seq (seedling)
- AT3G06660, PAPA-1-like family protein / zinc finger (HIT type) family protein: ChIP-seq (seedling)
- AT3G06665, tRNA-His: ChIP-seq (seedling)
- GATA15 (AT3G06740), GATA transcription factor 15: ChIP-seq (seedling)
- AT3G06760, Drought-responsive family protein: ChIP-seq (seedling)
- BCE2 (AT3G06850), 2-oxoacid dehydrogenases acyltransferase family protein: ChIP-seq (seedling)
- ULP1A (AT3G06910), UB-like protease 1A: ChIP-seq (seedling)
- AT3G06950, Pseudouridine synthase family protein: ChIP-seq (seedling)
- AT3G07025, tRNA-Val: ChIP-seq (seedling)
- AT3G07030, Alba DNA/RNA-binding protein: ChIP-seq (seedling)
- RPM1 (AT3G07040), NB-ARC domain-containing disease resistance protein: ChIP-seq (seedling)
- NSN1 (AT3G07050), GTP-binding family protein: ChIP-seq (seedling)
- emb1974 (AT3G07060), NHL domain-containing protein: ChIP-seq (seedling)
- AT3G07090, PPPDE putative thiol peptidase family protein: ChIP-seq (seedling)
- AT3G07150, amino acid-ligase: ChIP-seq (seedling)
- AT3G07200, RING/U-box superfamily protein: ChIP-seq (seedling)
- AT3G07230, wound-responsive protein-like protein: ChIP-seq (seedling)
- AT3G07260, SMAD/FHA domain-containing protein: ChIP-seq (seedling)
- PUB9 (AT3G07360), plant U-box 9: ChIP-seq (seedling)
- AT3G07400, lipase class 3 family protein: ChIP-seq (seedling)
- AT3G07440, uncharacterized protein: ChIP-seq (seedling)
- AT3G07460, transmembrane protein, putative (Protein of unknown function, DUF538): ChIP-seq (seedling)
- ATG10 (AT3G07525), autophagocytosis-associated family protein: ChIP-seq (seedling)
- AT3G07530, integrator complex subunit: ChIP-seq (seedling)
- AT3G07565, histone H2A deubiquitinase (DUF3755): ChIP-seq (seedling)
- AT3G07580, uncharacterized protein: ChIP-seq (seedling)
- AT3G07590, Small nuclear ribonucleoprotein family protein: ChIP-seq (seedling)
- ADA2A (AT3G07740), ADA2 2A: ChIP-seq (seedling)
- AT3G07750, 3'-5'-exoribonuclease family protein: ChIP-seq (seedling)
- AT3G07790, DGCR14-like protein: ChIP-seq (seedling)
- AT3G07910, reactive oxygen species modulator-like protein: ChIP-seq (seedling)
- AT3G07950, rhomboid protein-like protein: ChIP-seq (seedling)
- PIP5K6 (AT3G07960), Phosphatidylinositol-4-phosphate 5-kinase family protein: ChIP-seq (seedling)
- AT3G08000, RNA-binding (RRM/RBD/RNP motifs) family protein: ChIP-seq (seedling)
- PLC2 (AT3G08510), phospholipase C 2: ChIP-seq (seedling)
- AT3G08520, Ribosomal protein L41 family: ChIP-seq (seedling)
- AT3G08570, Phototropic-responsive NPH3 family protein: ChIP-seq (seedling)
- AT3G08610, NADH dehydrogenase ubiquinone 1 alpha subcomplex subunit: ChIP-seq (seedling)
- AT3G08630, alphavirus core family protein (DUF3411): ChIP-seq (seedling)
- TH9 (AT3G08710), thioredoxin H-type 9: ChIP-seq (seedling)
- AT3G08870, Concanavalin A-like lectin protein kinase family protein: ChIP-seq (seedling)
- AT3G08880, plectin-like protein: ChIP-seq (seedling)
- AT3G08890, hypothetical protein (Protein of unknown function, DUF538): ChIP-seq (seedling)
- AT3G08910, DNAJ heat shock family protein: ChIP-seq (seedling)
- AT3G08920, Rhodanese/Cell cycle control phosphatase superfamily protein: ChIP-seq (seedling)
- AT3G08930, LMBR1-like membrane protein: ChIP-seq (seedling)
- HCC1 (AT3G08950), electron transport SCO1/SenC family protein: ChIP-seq (seedling)
- AT3G08960, ARM repeat superfamily protein: ChIP-seq (seedling)
- AT3G08980, Peptidase S24/S26A/S26B/S26C family protein: ChIP-seq (seedling)
- AT3G08990, Yippee family putative zinc-binding protein: ChIP-seq (seedling)
- AT3G09000, proline-rich family protein: ChIP-seq (seedling)
- AT3G09032, josephin-like protein: ChIP-seq (seedling)
- AT3G09200, Ribosomal protein L10 family protein: ChIP-seq (seedling)
- MYB1 (AT3G09230), myb domain protein 1: ChIP-seq (seedling)
- AT3G09340, Transmembrane amino acid transporter family protein: ChIP-seq (seedling)
- Fes1A (AT3G09350): ChIP-seq (seedling)
- MYB3R-3 (AT3G09370), myb domain protein 3r-3: ChIP-seq (seedling)
- MT2A (AT3G09390), metallothionein 2A: ChIP-seq (seedling)
- AT3G09440, Heat shock protein 70 (Hsp 70) family protein: ChIP-seq (seedling)
- AT3G09480, Histone superfamily protein: ChIP-seq (seedling)
- AT3G09490, Tetratricopeptide repeat (TPR)-like superfamily protein: ChIP-seq (seedling)
- AT3G09500, Ribosomal L29 family protein: ChIP-seq (seedling)
- EXO70H4 (AT3G09520), exocyst subunit exo70 family protein H4: ChIP-seq (seedling)
- AT3G09570, Lung seven transmembrane receptor family protein: ChIP-seq (seedling)
- AT3G09620, P-loop containing nucleoside triphosphate hydrolases superfamily protein: ChIP-seq (seedling)
- AT3G09630, Ribosomal protein L4/L1 family: ChIP-seq (seedling)
- AT3G09690, alpha/beta-Hydrolases superfamily protein: ChIP-seq (seedling)
- AT3G09720, P-loop containing nucleoside triphosphate hydrolases superfamily protein: ChIP-seq (seedling)
- AT3G09760, RING/U-box superfamily protein: ChIP-seq (seedling)
- AT3G09800, SNARE-like superfamily protein: ChIP-seq (seedling)
- AT3G09830, Protein kinase superfamily protein: ChIP-seq (seedling)
- AT3G09850, D111/G-patch domain-containing protein: ChIP-seq (seedling)
- AT3G09860, actin T1-like protein: ChIP-seq (seedling)
- PIP5K9 (AT3G09920), phosphatidyl inositol monophosphate 5 kinase: ChIP-seq (seedling)
- AT3G09975: ChIP-seq (seedling)
- AT3G09980, ankyrin repeat 30A-like protein (DUF662): ChIP-seq (seedling)
- AT3G10020, plant/protein: ChIP-seq (seedling)
- AT3G10040, sequence-specific DNA binding transcription factor: ChIP-seq (seedling)
- TAF12 (AT3G10070), TBP-associated factor 12: ChIP-seq (seedling)
- AT3G10080, RmlC-like cupins superfamily protein: ChIP-seq (seedling)
- AT3G10120, uncharacterized protein: ChIP-seq (seedling)
- DFC (AT3G10160), DHFS-FPGS homolog C: ChIP-seq (seedling)
- GYRB1 (AT3G10270), DNA gyrase subunit B: ChIP-seq (seedling)
- KCS14 (AT3G10280), 3-ketoacyl-CoA synthase 14: ChIP-seq (seedling)
- AT3G10300, Calcium-binding EF-hand family protein: ChIP-seq (seedling)
- AT3G10320, Glycosyltransferase family 61 protein: ChIP-seq (seedling)
- AT3G10330, Cyclin-like family protein: ChIP-seq (seedling)
- AT3G10440, Shugoshin C terminus: ChIP-seq (seedling)
- AT3G10540, 3-phosphoinositide-dependent protein kinase: ChIP-seq (seedling)
- APEM9 (AT3G10572), 3-phosphoinositide-dependent protein kinase-1: ChIP-seq (seedling)
- NUP1 (AT3G10650), nuclear pore complex protein: ChIP-seq (seedling)
- AT3G10760, Homeodomain-like superfamily protein: ChIP-seq (seedling)
- BZIP28 (AT3G10800), Basic-leucine zipper (bZIP) transcription factor family protein: ChIP-seq (seedling)
- AT3G10845, RNA-binding (RRM/RBD/RNP motifs) family protein: ChIP-seq (seedling)
- GLY2 (AT3G10850), Metallo-hydrolase/oxidoreductase superfamily protein: ChIP-seq (seedling)
- AT3G10860, Cytochrome b-c1 complex, subunit 8 protein: ChIP-seq (seedling)
- AT3G11165, uncharacterized protein: ChIP-seq (seedling)
- FAD7 (AT3G11170), fatty acid desaturase 7: ChIP-seq (seedling)
- ATE2 (AT3G11240), arginine-tRNA protein transferase 2: ChIP-seq (seedling)
- AT3G11280, Duplicated homeodomain-like superfamily protein: ChIP-seq (seedling)
- AT3G11285, tRNA-Arg: ChIP-seq (seedling)
- AT3G11370, Cysteine/Histidine-rich C1 domain family protein: ChIP-seq (seedling)
- PRA1.A3 (AT3G11397), prenylated RAB acceptor 1.A3: ChIP-seq (seedling)
- AT3G11460, Pentatricopeptide repeat (PPR) superfamily protein: ChIP-seq (seedling)
- AT3G11470, 4'-phosphopantetheinyl transferase superfamily: ChIP-seq (seedling)
- SPY (AT3G11540), Tetratricopeptide repeat (TPR)-like superfamily protein: ChIP-seq (seedling)
- AT3G11620, alpha/beta-Hydrolases superfamily protein: ChIP-seq (seedling)
- DGD1 (AT3G11670), UDP-Glycosyltransferase superfamily protein: ChIP-seq (seedling)
- ATFP8 (AT3G11730), Ras-related small GTP-binding family protein: ChIP-seq (seedling)
- AT3G11770, Polynucleotidyl transferase, ribonuclease H-like superfamily protein: ChIP-seq (seedling)
- AT3G11810, uncharacterized protein: ChIP-seq (seedling)
- SYP121 (AT3G11820), syntaxin of plants 121: ChIP-seq (seedling)
- AT3G11825, Bifunctional inhibitor/lipid-transfer protein/seed storage 2S albumin superfamily protein: ChIP-seq (seedling)
- ANT1 (AT3G11900), aromatic and neutral transporter 1: ChIP-seq (seedling)
- AT3G12010, C18orf8: ChIP-seq (seedling)
- AT3G12012: ChIP-seq (seedling)
- AT3G12020, P-loop containing nucleoside triphosphate hydrolases superfamily protein: ChIP-seq (seedling)
- RGTB2 (AT3G12070), RAB geranylgeranyl transferase beta subunit 2: ChIP-seq (seedling)
- AT3G12130, KH domain-containing protein / zinc finger (CCCH type) family protein: ChIP-seq (seedling)
- AT3G12150, alpha/beta hydrolase family protein: ChIP-seq (seedling)
- TGA6 (AT3G12250), TGACG motif-binding factor 6: ChIP-seq (seedling)
- RBR1 (AT3G12280), retinoblastoma-related 1: ChIP-seq (seedling)
- AT3G12290, Amino acid dehydrogenase family protein: ChIP-seq (seedling)
- CYSB (AT3G12490), cystatin B: ChIP-seq (seedling)
- AT3G12585, tRNA-Arg: ChIP-seq (seedling)
- AT3G12710, DNA glycosylase superfamily protein: ChIP-seq (seedling)
- ALIS1 (AT3G12740), ALA-interacting subunit 1: ChIP-seq (seedling)
- PIE1 (AT3G12810), SNF2 domain-containing protein / helicase domain-containing protein: ChIP-seq (seedling)
- AT3G12860, NOP56-like pre RNA processing ribonucleoprotein: ChIP-seq (seedling)
- AT3G12910, NAC (No Apical Meristem) domain transcriptional regulator superfamily protein: ChIP-seq (seedling)
- AT3G12930, Lojap-related protein: ChIP-seq (seedling)
- HAC5 (AT3G12980), histone acetyltransferase of the CBP family 5: ChIP-seq (seedling)
- AT3G13000, ubiquinone biosynthesis protein (Protein of unknown function, DUF547): ChIP-seq (seedling)
- AT3G13040, myb-like HTH transcriptional regulator family protein: ChIP-seq (seedling)
- ABCC3 (AT3G13080), multidrug resistance-associated protein 3: ChIP-seq (seedling)
- AT3G13150, Tetratricopeptide repeat (TPR)-like superfamily protein: ChIP-seq (seedling)
- ATSPO11-1 (AT3G13170), Spo11/DNA topoisomerase VI, subunit A protein: ChIP-seq (seedling)
- AT3G13190, WEB family protein (DUF827): ChIP-seq (seedling)
- AT3G13277, ncRNA: ChIP-seq (seedling)
- AT3G13350, HMG (high mobility group) box protein with ARID/BRIGHT DNA-binding domain-containing protein: ChIP-seq (seedling)
- WIP3 (AT3G13360), WPP domain interacting protein 3: ChIP-seq (seedling)
- AT3G13410, 2-C-methyl-D-erythritol 4-phosphate cytidylyltransferase: ChIP-seq (seedling)
- AT3G13420, uncharacterized protein: ChIP-seq (seedling)
- TBP1 (AT3G13445), telomeric DNA binding protein 1: ChIP-seq (seedling)
- DIN4 (AT3G13450), Transketolase family protein: ChIP-seq (seedling)
- LDL2 (AT3G13682), LSD1-like2: ChIP-seq (seedling)
- AT3G13700, RNA-binding (RRM/RBD/RNP motifs) family protein: ChIP-seq (seedling)
- PRA1.F4 (AT3G13710), prenylated RAB acceptor 1.F4: ChIP-seq (seedling)
- AT3G13760, Cysteine/Histidine-rich C1 domain family protein: ChIP-seq (seedling)
- AT3G13800, Metallo-hydrolase/oxidoreductase superfamily protein: ChIP-seq (seedling)
- AT3G13930, Dihydrolipoamide acetyltransferase, long form protein: ChIP-seq (seedling)
- AT3G13950, ankyrin: ChIP-seq (seedling)
- AT3G14100, RNA-binding (RRM/RBD/RNP motifs) family protein: ChIP-seq (seedling)
- AT3G14120, nuclear pore complex protein: ChIP-seq (seedling)
- AT3G14140, 2-oxoglutarate-dependent dioxygenase family protein: ChIP-seq (seedling)
- HAOX2 (AT3G14150), Aldolase-type TIM barrel family protein: ChIP-seq (seedling)
- AT3G14160, 2-oxoglutarate-dependent dioxygenase family protein: ChIP-seq (seedling)
- PAE2 (AT3G14290), 20S proteasome alpha subunit E2: ChIP-seq (seedling)
- AT3G14380, Uncharacterized protein family (UPF0497): ChIP-seq (seedling)
- AT3G14410, Nucleotide/sugar transporter family protein: ChIP-seq (seedling)
- GOX2 (AT3G14415), Aldolase-type TIM barrel family protein: ChIP-seq (seedling)
- AT3G14580, Pentatricopeptide repeat (PPR) superfamily protein: ChIP-seq (seedling)
- CYP72A7 (AT3G14610), cytochrome P450, family 72, subfamily A, polypeptide 7: ChIP-seq (seedling)
- CYP72A8 (AT3G14620), cytochrome P450, family 72, subfamily A, polypeptide 8: ChIP-seq (seedling)
- CYP72A14 (AT3G14680), cytochrome P450, family 72, subfamily A, polypeptide 14: ChIP-seq (seedling)
- MPK19 (AT3G14720), MAP kinase 19: ChIP-seq (seedling)
- AT3G14750, structural maintenance of chromosomes domain protein: ChIP-seq (seedling)
- AT3G14860, NHL domain-containing protein: ChIP-seq (seedling)
- AT3G14920, Peptide-N4-(N-acetyl-beta-glucosaminyl)asparagine amidase A protein: ChIP-seq (seedling)
- DJ1A (AT3G14990), Class I glutamine amidotransferase-like superfamily protein: ChIP-seq (seedling)
- AT3G15010, RNA-binding (RRM/RBD/RNP motifs) family protein: ChIP-seq (seedling)
- RABA1g (AT3G15060), RAB GTPase homolog A1G: ChIP-seq (seedling)
- AT3G15090, GroES-like zinc-binding alcohol dehydrogenase family protein: ChIP-seq (seedling)
- HPY2 (AT3G15150), RING/U-box superfamily protein: ChIP-seq (seedling)
- PRPS20 (AT3G15190), chloroplast 30S ribosomal protein S20: ChIP-seq (seedling)
- AT3G15280, uncharacterized protein: ChIP-seq (seedling)
- AT3G15290, 3-hydroxyacyl-CoA dehydrogenase family protein: ChIP-seq (seedling)
- AT3G15351, P53/DNA damage-regulated protein: ChIP-seq (seedling)
- COX17 (AT3G15352), cytochrome c oxidase 17: ChIP-seq (seedling)
- AT3G15356, Legume lectin family protein: ChIP-seq (seedling)
- AT3G15357, phosphopantothenoylcysteine decarboxylase subunit: ChIP-seq (seedling)
- AT3G15420, Transcription factor TFIIIC, tau55-related protein: ChIP-seq (seedling)
- AT3G15430, Regulator of chromosome condensation (RCC1) family protein: ChIP-seq (seedling)
- AT3G15480, fiber (DUF1218): ChIP-seq (seedling)
- AT3G15518, uncharacterized protein: ChIP-seq (seedling)
- AT3G15520, Cyclophilin-like peptidyl-prolyl cis-trans isomerase family protein: ChIP-seq (seedling)
- AT3G15534, uncharacterized protein: ChIP-seq (seedling)
- AT3G15548, uncharacterized protein: ChIP-seq (seedling)
- AT3G15550, trichohyalin: ChIP-seq (seedling)
- APG8H (AT3G15580), Ubiquitin-like superfamily protein: ChIP-seq (seedling)
- AT3G15770, uncharacterized protein: ChIP-seq (seedling)
- MBD11 (AT3G15790), methyl-CPG-binding domain 11: ChIP-seq (seedling)
- PIFI (AT3G15840), post-illumination chlorophyll fluorescence increase: ChIP-seq (seedling)
- FAD5 (AT3G15850), fatty acid desaturase 5: ChIP-seq (seedling)
- AT3G15860, plant self-incompatibility protein S1 family protein: ChIP-seq (seedling)
- AT3G15920, Phox (PX) domain-containing protein: ChIP-seq (seedling)
- AT3G15930, Pentatricopeptide repeat (PPR) superfamily protein: ChIP-seq (seedling)
- MFP1 (AT3G16000), MAR binding filament-like protein 1: ChIP-seq (seedling)
- AT3G16020, F-box associated ubiquitination effector protein: ChIP-seq (seedling)
- AT3G16120, Dynein light chain type 1 family protein: ChIP-seq (seedling)
- AT3G16175, Thioesterase superfamily protein: ChIP-seq (seedling)
- AT3G16200, DNA-directed RNA polymerase subunit beta: ChIP-seq (seedling)
- EMB2083 (AT3G16290), AAA-type ATPase family protein: ChIP-seq (seedling)
- CDC27a (AT3G16320), Tetratricopeptide repeat (TPR)-like superfamily protein: ChIP-seq (seedling)
- TOC120 (AT3G16620), translocon outer complex protein 120: ChIP-seq (seedling)
- AT3G16650, Transducin/WD40 repeat-like superfamily protein: ChIP-seq (seedling)
- SWEET16 (AT3G16690), Nodulin MtN3 family protein: ChIP-seq (seedling)
- AT3G16700, Fumarylacetoacetate (FAA) hydrolase family: ChIP-seq (seedling)
- HEB2 (AT3G16730), condensin-2 complex subunit H2-like protein: ChIP-seq (seedling)
- AT3G16740, F-box and associated interaction domains-containing protein: ChIP-seq (seedling)
- AT3G16760, Tetratricopeptide repeat (TPR)-like superfamily protein: ChIP-seq (seedling)
- EBP (AT3G16770), ethylene-responsive element binding protein: ChIP-seq (seedling)
- AT3G16780, Ribosomal protein L19e family protein: ChIP-seq (seedling)
- AT3G16840, P-loop containing nucleoside triphosphate hydrolases superfamily protein: ChIP-seq (seedling)
- AT3G16970, Plant self-incompatibility protein S1 family: ChIP-seq (seedling)
- NRPB9A (AT3G16980), RNA polymerases M/15 Kd subunit: ChIP-seq (seedling)
- AT3G16990, heme oxygenase-like, multi-helical: ChIP-seq (seedling)
- AT3G17020, Adenine nucleotide alpha hydrolases-like superfamily protein: ChIP-seq (seedling)
- HCF107 (AT3G17040), high chlorophyll fluorescent 107: ChIP-seq (seedling)
- AT3G17090, Protein phosphatase 2C family protein: ChIP-seq (seedling)
- TAS3 (AT3G17185), ncRNA: ChIP-seq (seedling)
- UPL6 (AT3G17205), ubiquitin protein ligase 6: ChIP-seq (seedling)
- AT3G17270, F-box/associated interaction domain protein: ChIP-seq (seedling)
- EMB2786 (AT3G17300), COMPLEX 1 LYR-like protein: ChIP-seq (seedling)
- FOA1 (AT3G17320), F-box and associated interaction domains-containing protein: ChIP-seq (seedling)
- MTO3 (AT3G17390), S-adenosylmethionine synthetase family protein: ChIP-seq (seedling)
- AT3G17430, Nucleotide-sugar transporter family protein: ChIP-seq (seedling)
- BSH (AT3G17590), transcription regulatory protein SNF5, putative (BSH): ChIP-seq (seedling)
- AT3G17620, F-box and associated interaction domains-containing protein: ChIP-seq (seedling)
- AT3G17626, structural constituent of ribosome: ChIP-seq (seedling)
- AGD15 (AT3G17660), ARF-GAP domain 15: ChIP-seq (seedling)
- ENA (AT3G17668), DnaJ/Hsp40 cysteine-rich domain superfamily protein: ChIP-seq (seedling)
- TDX (AT3G17880), tetraticopeptide domain-containing thioredoxin: ChIP-seq (seedling)
- AT3G17890, uncharacterized protein: ChIP-seq (seedling)
- AT3G17900, heat-inducible transcription repressor: ChIP-seq (seedling)
- DAC (AT3G17930), uncharacterized protein: ChIP-seq (seedling)
- AT3G17998: ChIP-seq (seedling)
- XPL1 (AT3G18000), S-adenosyl-L-methionine-dependent methyltransferases superfamily protein: ChIP-seq (seedling)
- NRPD2B (AT3G18090), nuclear RNA polymerase D2B: ChIP-seq (seedling)
- RACK1C_AT (AT3G18130), receptor for activated C kinase 1C: ChIP-seq (seedling)
- PEX3-1 (AT3G18160), peroxin 3-1: ChIP-seq (seedling)
- AT3G18210, 2-oxoglutarate (2OG) and Fe(II)-dependent oxygenase superfamily protein: ChIP-seq (seedling)
- AT3G18215, transmembrane protein, putative (Protein of unknown function, DUF599): ChIP-seq (seedling)
- SHH2 (AT3G18380), DNA-BINDING TRANSCRIPTION FACTOR 2: ChIP-seq (seedling)
- ALMT9 (AT3G18440), aluminum-activated malate transporter 9: ChIP-seq (seedling)
- AT3G18510, ATP-dependent helicase/nuclease subunit: ChIP-seq (seedling)
- AT3G18560, uncharacterized protein: ChIP-seq (seedling)
- TSK (AT3G18730), tetratricopeptide repeat (TPR)-containing protein: ChIP-seq (seedling)
- RLK902 (AT3G18740), Ribosomal protein L7Ae/L30e/S12e/Gadd45 family protein: ChIP-seq (seedling)
- LPAT5 (AT3G18850), lysophosphatidyl acyltransferase 5: ChIP-seq (seedling)
- AT3G18860, transducin family protein / WD-40 repeat family protein: ChIP-seq (seedling)
- AT3G18880, Nucleic acid-binding, OB-fold-like protein: ChIP-seq (seedling)
- POK2 (AT3G19050), phragmoplast orienting kinesin 2: ChIP-seq (seedling)
- KRP6 (AT3G19150), KIP-related protein 6: ChIP-seq (seedling)
- RAD54 (AT3G19210), DNA repair/recombination protein: ChIP-seq (seedling)
- AT3G19240, Vacuolar import/degradation, Vid27-related protein: ChIP-seq (seedling)
- AT3G19390, Granulin repeat cysteine protease family protein: ChIP-seq (seedling)
- HAT3.1 (AT3G19510), Homeodomain-like protein with RING/FYVE/PHD-type zinc finger domain-containing protein: ChIP-seq (seedling)
- AT3G19540, glutamyl-tRNA (Gln) amidotransferase subunit A (DUF620): ChIP-seq (seedling)
- PUT5 (AT3G19553), Amino acid permease family protein: ChIP-seq (seedling)
- AT3G19560, F-box family protein: ChIP-seq (seedling)
- AT3G19650, cyclin-like protein: ChIP-seq (seedling)
- ARC5 (AT3G19720), P-loop containing nucleoside triphosphate hydrolases superfamily protein: ChIP-seq (seedling)
- EIF4A-III (AT3G19760), eukaryotic initiation factor 4A-III: ChIP-seq (seedling)
- AT3G19790, uncharacterized protein: ChIP-seq (seedling)
- AT3G19810, BTB/POZ domain protein, putative (DUF177): ChIP-seq (seedling)
- PRP40C (AT3G19840), pre-mRNA-processing protein 40C: ChIP-seq (seedling)
- AT3G19870, AP-5 complex subunit beta-like protein: ChIP-seq (seedling)
- AT3G19900, uncharacterized protein: ChIP-seq (seedling)
- PRMT6 (AT3G20020), protein arginine methyltransferase 6: ChIP-seq (seedling)
- ATHXK4 (AT3G20040), Hexokinase: ChIP-seq (seedling)
- TCP-1 (AT3G20050), T-complex protein 1 alpha subunit: ChIP-seq (seedling)
- CYP705A18 (AT3G20090), cytochrome P450, family 705, subfamily A, polypeptide 18: ChIP-seq (seedling)
- AT3G20170, ARM repeat superfamily protein: ChIP-seq (seedling)
- AT3G20240, Mitochondrial substrate carrier family protein: ChIP-seq (seedling)
- AT3G20270, lipid-binding serum glycoprotein family protein: ChIP-seq (seedling)
- EHD1 (AT3G20290), EPS15 homology domain 1: ChIP-seq (seedling)
- PYRB (AT3G20330), PYRIMIDINE B: ChIP-seq (seedling)
- AT3G20340, protein expression protein: ChIP-seq (seedling)
- NDR1 (AT3G20600), Late embryogenesis abundant (LEA) hydroxyproline-rich glycoprotein family: ChIP-seq (seedling)
- AT3G20650, mRNA capping enzyme family protein: ChIP-seq (seedling)
- TOP6B (AT3G20780), topoisomerase 6 subunit B: ChIP-seq (seedling)
- AT3G20790, NAD(P)-binding Rossmann-fold superfamily protein: ChIP-seq (seedling)
- AGP40 (AT3G20865), arabinogalactan protein 40: ChIP-seq (seedling)
- AT3G20870, ZIP metal ion transporter family: ChIP-seq (seedling)
- NFU4 (AT3G20970), NFU domain protein 4: ChIP-seq (seedling)
- ZML1 (AT3G21175), ZIM-like 1: ChIP-seq (seedling)
- AT3G21215, RNA-binding (RRM/RBD/RNP motifs) family protein: ChIP-seq (seedling)
- MKK5 (AT3G21220), MAP kinase kinase 5: ChIP-seq (seedling)
- ABCC8 (AT3G21250), multidrug resistance-associated protein 6: ChIP-seq (seedling)
- DOF2 (AT3G21270), DOF zinc finger protein 2: ChIP-seq (seedling)
- AT3G21320, EARLY FLOWERING protein: ChIP-seq (seedling)
- UGT71B1 (AT3G21750), UDP-glucosyl transferase 71B1: ChIP-seq (seedling)
- AT3G21781, ncRNA: ChIP-seq (seedling)
- AT3G21790, UDP-Glycosyltransferase superfamily protein: ChIP-seq (seedling)
- UGT71B8 (AT3G21800), UDP-glucosyl transferase 71B8: ChIP-seq (seedling)
- AT3G21805, ncRNA: ChIP-seq (seedling)
- IQD5 (AT3G22190), IQ-domain 5: ChIP-seq (seedling)
- AOX1A (AT3G22370), alternative oxidase 1A: ChIP-seq (seedling)
- AT3G22450, Ribosomal L18p/L5e family protein: ChIP-seq (seedling)
- AT3G22470, Pentatricopeptide repeat (PPR) superfamily protein: ChIP-seq (seedling)
- PHP (AT3G22590), PLANT HOMOLOGOUS TO PARAFIBROMIN: ChIP-seq (seedling)
- PBD1 (AT3G22630), 20S proteasome beta subunit D1: ChIP-seq (seedling)
- AT3G22670, Pentatricopeptide repeat (PPR) superfamily protein: ChIP-seq (seedling)
- RDM1 (AT3G22680), RNA-DIRECTED DNA METHYLATION 1: ChIP-seq (seedling)
- AT3G22770, F-box associated ubiquitination effector family protein: ChIP-seq (seedling)
- TSO1 (AT3G22780), Tesmin/TSO1-like CXC domain-containing protein: ChIP-seq (seedling)
- ARFC1 (AT3G22950), ADP-ribosylation factor C1: ChIP-seq (seedling)
- LFR (AT3G22990), ARM repeat superfamily protein: ChIP-seq (seedling)
- IAA2 (AT3G23030), indole-3-acetic acid inducible 2: ChIP-seq (seedling)
- AT3G23170, uncharacterized protein: ChIP-seq (seedling)
- AT3G23175, HR-like lesion-inducing protein-like protein: ChIP-seq (seedling)
- ESE1 (AT3G23220), Integrase-type DNA-binding superfamily protein: ChIP-seq (seedling)
- TDR1 (AT3G23230), Integrase-type DNA-binding superfamily protein: ChIP-seq (seedling)
- AT3G23300, S-adenosyl-L-methionine-dependent methyltransferases superfamily protein: ChIP-seq (seedling)
- AT3G23690, basic helix-loop-helix (bHLH) DNA-binding superfamily protein: ChIP-seq (seedling)
- AT3G23750, Leucine-rich repeat protein kinase family protein: ChIP-seq (seedling)
- GRP4 (AT3G23830), glycine-rich RNA-binding protein 4: ChIP-seq (seedling)
- BAM1 (AT3G23920), beta-amylase 1: ChIP-seq (seedling)
- GFAT (AT3G24090), putative glucosamine-fructose-6-phosphate aminotransferase: ChIP-seq (seedling)
- GR1 (AT3G24170), glutathione-disulfide reductase: ChIP-seq (seedling)
- AT3G24180, Beta-glucosidase, GBA2 type family protein: ChIP-seq (seedling)
- AT3G24490, Alcohol dehydrogenase transcription factor Myb/SANT-like family protein: ChIP-seq (seedling)
- MSH7 (AT3G24495), MUTS homolog 7: ChIP-seq (seedling)
- ALDH2C4 (AT3G24503), aldehyde dehydrogenase 2C4: ChIP-seq (seedling)
- AT3G24530, AAA-type ATPase family protein / ankyrin repeat family protein: ChIP-seq (seedling)
- AT3G24615, ncRNA: ChIP-seq (seedling)
- AT3G24820, BSD domain-containing protein: ChIP-seq (seedling)
- AT3G24830, Ribosomal protein L13 family protein: ChIP-seq (seedling)
- FaTA (AT3G25110), fatA acyl-ACP thioesterase: ChIP-seq (seedling)
- AT3G25200, uncharacterized protein: ChIP-seq (seedling)
- FKBP15-1 (AT3G25220), FK506-binding protein 15 kD-1: ChIP-seq (seedling)
- AGC2-1 (AT3G25250), AGC (cAMP-dependent, cGMP-dependent and protein kinase C) kinase family protein: ChIP-seq (seedling)
- AT3G25410, Sodium Bile acid symporter family: ChIP-seq (seedling)
- AT3G25727, non-LTR retrolelement reverse transcriptase: ChIP-seq (seedling)
- AOC2 (AT3G25770), allene oxide cyclase 2: ChIP-seq (seedling)
- PP2AA2 (AT3G25800), protein phosphatase 2A subunit A2: ChIP-seq (seedling)
- AT3G25805, uncharacterized protein: ChIP-seq (seedling)
- AT3G25880, NAD(P)-binding Rossmann-fold superfamily protein: ChIP-seq (seedling)
- NIMIN-2 (AT3G25882), NIM1-interacting 2: ChIP-seq (seedling)
- RGS1 (AT3G26090), REGULATOR OF G-PROTEIN SIGNALING 1: ChIP-seq (seedling)
- AT3G26115, Pyridoxal-5'-phosphate-dependent enzyme family protein: ChIP-seq (seedling)
- CYP71B26 (AT3G26290), cytochrome P450, family 71, subfamily B, polypeptide 26: ChIP-seq (seedling)
- TRM11 (AT3G26410), uncharacterized protein: ChIP-seq (seedling)
- ATRZ-1A (AT3G26420), RNA-binding (RRM/RBD/RNP motifs) family protein with retrovirus zinc finger-like domain-containing protein: ChIP-seq (seedling)
- AT3G26430, GDSL-like Lipase/Acylhydrolase superfamily protein: ChIP-seq (seedling)
- AT3G26440, transmembrane protein, putative (DUF707): ChIP-seq (seedling)
- AT3G26480, Transducin family protein / WD-40 repeat family protein: ChIP-seq (seedling)
- AT3G26580, Tetratricopeptide repeat (TPR)-like superfamily protein: ChIP-seq (seedling)
- ARO4 (AT3G26600), armadillo repeat only 4: ChIP-seq (seedling)
- AT3G26630, Tetratricopeptide repeat (TPR)-like superfamily protein: ChIP-seq (seedling)
- LWD2 (AT3G26640), Transducin/WD40 repeat-like superfamily protein: ChIP-seq (seedling)
- SNM1 (AT3G26680), DNA repair metallo-beta-lactamase family protein: ChIP-seq (seedling)
- AT3G26700, Protein kinase superfamily protein: ChIP-seq (seedling)
- AT3G26730, RING/U-box superfamily protein: ChIP-seq (seedling)
- AFB2 (AT3G26810), auxin signaling F-box 2: ChIP-seq (seedling)
- PAD3 (AT3G26830), Cytochrome P450 superfamily protein: ChIP-seq (seedling)
- AT3G26890, meiosis chromosome segregation family protein: ChIP-seq (seedling)
- AT3G26950, uncharacterized protein: ChIP-seq (seedling)
- ARP2 (AT3G27000), actin related protein 2: ChIP-seq (seedling)
- TSO2 (AT3G27060), Ferritin/ribonucleotide reductase-like family protein: ChIP-seq (seedling)
- AT3G27090, DCD (Development and Cell Death) domain protein: ChIP-seq (seedling)
- AT3G27110, Peptidase family M48 family protein: ChIP-seq (seedling)
- GHS1 (AT3G27160), Ribosomal protein S21 family protein: ChIP-seq (seedling)
- AT3G27240, Cytochrome C1 family: ChIP-seq (seedling)
- AT3G27360, Histone superfamily protein: ChIP-seq (seedling)
- AT3G27500, Cysteine/Histidine-rich C1 domain family protein: ChIP-seq (seedling)
- GC6 (AT3G27530), golgin Putative 6: ChIP-seq (seedling)
- AT3G27540, beta-1,4-N-acetylglucosaminyltransferase family protein: ChIP-seq (seedling)
- AT3G27570, Sucrase/ferredoxin-like family protein: ChIP-seq (seedling)
- ATPK7 (AT3G27580), Protein kinase superfamily protein: ChIP-seq (seedling)
- AT3G27590, reverse transcriptase family protein: ChIP-seq (seedling)
- LHCB2.3 (AT3G27690), photosystem II light harvesting complex protein 2.3: ChIP-seq (seedling)
- RCK (AT3G27730), DNA helicase ROCK-N-ROLLERS: ChIP-seq (seedling)
- MDAR4 (AT3G27820), monodehydroascorbate reductase 4: ChIP-seq (seedling)
- RPL12-A (AT3G27830), ribosomal protein L12-A: ChIP-seq (seedling)
- RPL12-C (AT3G27850), ribosomal protein L12-C: ChIP-seq (seedling)
- AT3G27865, ncRNA: ChIP-seq (seedling)
- AT3G28040, Leucine-rich receptor-like protein kinase family protein: ChIP-seq (seedling)
- AT3G28200, Peroxidase superfamily protein: ChIP-seq (seedling)
- PMZ (AT3G28210), zinc finger (AN1-like) family protein: ChIP-seq (seedling)
- ABCB15 (AT3G28345), ABC transporter family protein: ChIP-seq (seedling)
- AT3G28620, Zinc finger, C3HC4 type (RING finger) family protein: ChIP-seq (seedling)
- AT3G28700, NADH dehydrogenase ubiquinone complex I, assembly factor-like protein (DUF185): ChIP-seq (seedling)
- CYP81D11 (AT3G28740), Cytochrome P450 superfamily protein: ChIP-seq (seedling)
- AT3G28760, 3-dehydroquinate synthase: ChIP-seq (seedling)
- AT3G29230, Tetratricopeptide repeat (TPR)-like superfamily protein: ChIP-seq (seedling)
- AT3G29305, uncharacterized protein: ChIP-seq (seedling)
- UGD2 (AT3G29360), UDP-glucose 6-dehydrogenase family protein: ChIP-seq (seedling)
- AT3G29580, MATH domain/coiled-coil protein: ChIP-seq (seedling)
- AT3G42150, uncharacterized protein: ChIP-seq (seedling)
- AT3G42660, transducin family protein / WD-40 repeat family protein: ChIP-seq (seedling)
- AAO2 (AT3G43600), aldehyde oxidase 2: ChIP-seq (seedling)
- AT3G43960, Cysteine proteinases superfamily protein: ChIP-seq (seedling)
- AT3G44050, P-loop containing nucleoside triphosphate hydrolases superfamily protein: ChIP-seq (seedling)
- AT3G44100, MD-2-related lipid recognition domain-containing protein: ChIP-seq (seedling)
- CEF (AT3G44340), uncharacterized protein: ChIP-seq (seedling)
- AT3G44400, Disease resistance protein (TIR-NBS-LRR class) family: ChIP-seq (seedling)
- HIRA (AT3G44530), histone chaperone HIRA-like protein: ChIP-seq (seedling)
- AT3G44785, Zinc finger C-x8-C-x5-C-x3-H type family protein: ChIP-seq (seedling)
- AT3G44790, TRAF-like family protein: ChIP-seq (seedling)
- AT3G45050, uncharacterized protein: ChIP-seq (seedling)
- AT3G45230, hydroxyproline-rich glycoprotein family protein: ChIP-seq (seedling)
- AT3G45410, Concanavalin A-like lectin protein kinase family protein: ChIP-seq (seedling)
- AT3G45620, Transducin/WD40 repeat-like superfamily protein: ChIP-seq (seedling)
- AT3G45630, RNA binding (RRM/RBD/RNP motifs) family protein: ChIP-seq (seedling)
- AT3G45660, Major facilitator superfamily protein: ChIP-seq (seedling)
- AT3G45710, Major facilitator superfamily protein: ChIP-seq (seedling)
- AT3G45730, uncharacterized protein: ChIP-seq (seedling)
- AT3G45770, Polyketide synthase, enoylreductase family protein: ChIP-seq (seedling)
- EXLA1 (AT3G45970), expansin-like A1: ChIP-seq (seedling)
- ADF2 (AT3G46000), actin depolymerizing factor 2: ChIP-seq (seedling)
- HRS1 (AT3G46100), myb-like transcription factor family protein: ChIP-seq (seedling)
- AT3G46430, ATP synthase: ChIP-seq (seedling)
- AT3G46450, SEC14 cytosolic factor family protein / phosphoglyceride transfer family protein: ChIP-seq (seedling)
- UGT76E12 (AT3G46660), UDP-glucosyl transferase 76E12: ChIP-seq (seedling)
- AT3G46668, ncRNA: ChIP-seq (seedling)
- AT3G46700, UDP-Glycosyltransferase superfamily protein: ChIP-seq (seedling)
- AT3G46720, UDP-Glycosyltransferase superfamily protein: ChIP-seq (seedling)
- AT3G46770, AP2/B3-like transcriptional factor family protein: ChIP-seq (seedling)
- RABA2c (AT3G46830), RAB GTPase homolog A2C: ChIP-seq (seedling)
- AT3G46920, kinase superfamily with octicosapeptide/Phox/Bem1p domain-containing protein: ChIP-seq (seedling)
- AT3G46960, RNA helicase, ATP-dependent, SK12/DOB1 protein: ChIP-seq (seedling)
- PHT4;3 (AT3G46980), phosphate transporter 4;3: ChIP-seq (seedling)
- AT3G47020, F-box and associated interaction domains-containing protein: ChIP-seq (seedling)
- ftsh7 (AT3G47060), FTSH protease 7: ChIP-seq (seedling)
- AT3G47070, thylakoid soluble phosphoprotein: ChIP-seq (seedling)
- AT3G47080, Tetratricopeptide repeat (TPR)-like superfamily protein: ChIP-seq (seedling)
- AT3G47090, Leucine-rich repeat protein kinase family protein: ChIP-seq (seedling)
- AT3G47160, RING/U-box superfamily protein: ChIP-seq (seedling)
- AT3G47190, 2-oxoglutarate (2OG) and Fe(II)-dependent oxygenase superfamily protein: ChIP-seq (seedling)
- AT3G47250, transmembrane protein, putative (DUF247): ChIP-seq (seedling)
- ASN1 (AT3G47340), glutamine-dependent asparagine synthase 1: ChIP-seq (seedling)
- MDH (AT3G47520), malate dehydrogenase: ChIP-seq (seedling)
- AT3G47550, RING/FYVE/PHD zinc finger superfamily protein: ChIP-seq (seedling)
- AT3G47800, Galactose mutarotase-like superfamily protein: ChIP-seq (seedling)
- AT3G47836, uncharacterized protein: ChIP-seq (seedling)
- AT3G47840, Tetratricopeptide repeat (TPR)-like superfamily protein: ChIP-seq (seedling)
- AT3G48030, hypoxia-responsive family protein / zinc finger (C3HC4-type RING finger) family protein: ChIP-seq (seedling)
- AT3G48070, RING/U-box superfamily protein: ChIP-seq (seedling)
- CYP71A26 (AT3G48270), cytochrome P450, family 71, subfamily A, polypeptide 26: ChIP-seq (seedling)
- AT3G48275, tRNA-Thr: ChIP-seq (seedling)
- PIMT1 (AT3G48330), protein-l-isoaspartate methyltransferase 1: ChIP-seq (seedling)
- AT3G48440, Zinc finger C-x8-C-x5-C-x3-H type family protein: ChIP-seq (seedling)
- CYP94B3 (AT3G48520), cytochrome P450, family 94, subfamily B, polypeptide 3: ChIP-seq (seedling)
- CSR1 (AT3G48560), chlorsulfuron/imidazolinone resistant 1: ChIP-seq (seedling)
- NPC6 (AT3G48610), non-specific phospholipase C6: ChIP-seq (seedling)
- AT3G48660, transmembrane protein, putative (DUF 3339): ChIP-seq (seedling)
- CXE12 (AT3G48690), alpha/beta-Hydrolases superfamily protein: ChIP-seq (seedling)
- AT3G48880, RNI-like superfamily protein: ChIP-seq (seedling)
- AT3G49160, pyruvate kinase family protein: ChIP-seq (seedling)
- DMS3 (AT3G49250), defective in meristem silencing 3: ChIP-seq (seedling)
- AT3G49310, Major facilitator superfamily protein: ChIP-seq (seedling)
- AT3G49410, Transcription factor IIIC, subunit 5: ChIP-seq (seedling)
- AT3G49490, uncharacterized protein: ChIP-seq (seedling)
- NAC062 (AT3G49530), NAC domain containing protein 62: ChIP-seq (seedling)
- AT3G49550, uncharacterized protein: ChIP-seq (seedling)
- LSU3 (AT3G49570), response to low sulfur 3: ChIP-seq (seedling)
- AT3G49630, 2-oxoglutarate (2OG) and Fe(II)-dependent oxygenase superfamily protein: ChIP-seq (seedling)
- BCAT3 (AT3G49680), branched-chain aminotransferase 3: ChIP-seq (seedling)
- AT3G49710, Pentatricopeptide repeat (PPR) superfamily protein: ChIP-seq (seedling)
- AT3G49790, Carbohydrate-binding protein: ChIP-seq (seedling)
- AT3G49810, ARM repeat superfamily protein: ChIP-seq (seedling)
- ARLA1C (AT3G49870), ADP-ribosylation factor-like A1C: ChIP-seq (seedling)
- AT3G49930, C2H2 and C2HC zinc fingers superfamily protein: ChIP-seq (seedling)
- LBD38 (AT3G49940), LOB domain-containing protein 38: ChIP-seq (seedling)
- AT3G49990, Low temperature viability protein: ChIP-seq (seedling)
- MYB77 (AT3G50060), myb domain protein 77: ChIP-seq (seedling)
- PEN3 (AT3G50110), PTEN 3: ChIP-seq (seedling)
- AT3G50280, HXXXD-type acyl-transferase family protein: ChIP-seq (seedling)
- CEN2 (AT3G50360), centrin2: ChIP-seq (seedling)
- AT3G50370, uncharacterized protein: ChIP-seq (seedling)
- AT3G50380, vacuolar protein sorting-associated protein, putative (DUF1162): ChIP-seq (seedling)
- AT3G50430, golgin: ChIP-seq (seedling)
- AT3G50590, Transducin/WD40 repeat-like superfamily protein: ChIP-seq (seedling)
- KRP2 (AT3G50630), KIP-related protein 2: ChIP-seq (seedling)
- AT3G50665, tRNA-Glu: ChIP-seq (seedling)
- AT3G50682: ChIP-seq (seedling)
- AT3G50690, Leucine-rich repeat (LRR) family protein: ChIP-seq (seedling)
- BEH1 (AT3G50750), BES1/BZR1 homolog 1: ChIP-seq (seedling)
- AT3G50800, uncharacterized protein: ChIP-seq (seedling)
- AT3G50835, tRNA-Val: ChIP-seq (seedling)
- AT3G50940, P-loop containing nucleoside triphosphate hydrolases superfamily protein: ChIP-seq (seedling)
- PLP3a (AT3G50960), thioredoxin domain PLP3A-like protein: ChIP-seq (seedling)
- LTI30 (AT3G50970), dehydrin family protein: ChIP-seq (seedling)
- GATA6 (AT3G51080), GATA transcription factor 6: ChIP-seq (seedling)
- AT3G51135, tRNA-Glu: ChIP-seq (seedling)
- AT3G51230, chalcone-flavanone isomerase family protein: ChIP-seq (seedling)
- PAD1 (AT3G51260), 20S proteasome alpha subunit PAD1: ChIP-seq (seedling)
- AT3G51270, protein serine/threonine kinase: ChIP-seq (seedling)
- AT3G51320, Pentatricopeptide repeat (PPR) superfamily protein: ChIP-seq (seedling)
- AT3G51325, RING/U-box superfamily protein: ChIP-seq (seedling)
- YLS2 (AT3G51430), Calcium-dependent phosphotriesterase superfamily protein: ChIP-seq (seedling)
- DGAT2 (AT3G51520), diacylglycerol acyltransferase family: ChIP-seq (seedling)
- IMK2 (AT3G51740), inflorescence meristem receptor-like kinase 2: ChIP-seq (seedling)
- AT3G51950, Zinc finger (CCCH-type) family protein / RNA recognition motif (RRM)-containing protein: ChIP-seq (seedling)
- BZIP24 (AT3G51960), basic leucine zipper 24: ChIP-seq (seedling)
- AT3G52040, 2,3-bisphosphoglycerate-dependent phosphoglycerate mutase: ChIP-seq (seedling)
- AT3G52070, RNA/RNP complex-1-interacting phosphatase: ChIP-seq (seedling)
- AT3G52105, DIS3-exonuclease-like protein: ChIP-seq (seedling)
- AT3G52130, Bifunctional inhibitor/lipid-transfer protein/seed storage 2S albumin superfamily protein: ChIP-seq (seedling)
- AT3G52155, Phosphoglycerate mutase family protein: ChIP-seq (seedling)
- SEX4 (AT3G52180), dual specificity protein phosphatase (DsPTP1) family protein: ChIP-seq (seedling)
- LTA3 (AT3G52200), Dihydrolipoamide acetyltransferase, long form protein: ChIP-seq (seedling)
- AT3G52220, leukocyte immunoglobulin-like receptor family A protein: ChIP-seq (seedling)
- GTE6 (AT3G52280), general transcription factor group E6: ChIP-seq (seedling)
- AT3G52285, tRNA-Pro: ChIP-seq (seedling)
- AT3G52320, F-box and associated interaction domains-containing protein: ChIP-seq (seedling)
- SYP122 (AT3G52400), syntaxin of plants 122: ChIP-seq (seedling)
- PUB22 (AT3G52450), plant U-box 22: ChIP-seq (seedling)
- UBQ1 (AT3G52590), ubiquitin extension protein 1: ChIP-seq (seedling)
- AT3G52670, miscRNA: ChIP-seq (seedling)
- AT3G52730, ubiquinol-cytochrome C reductase UQCRX/QCR9-like family protein: ChIP-seq (seedling)
- AT3G52748, ncRNA: ChIP-seq (seedling)
- AT3G52760, Integral membrane Yip1 family protein: ChIP-seq (seedling)
- AT3G52765, tRNA-Asp: ChIP-seq (seedling)
- ZPR3 (AT3G52770), binding protein: ChIP-seq (seedling)
- VSR1 (AT3G52850), vacuolar sorting receptor homolog 1: ChIP-seq (seedling)
- AT3G52900, RAB6-interacting golgin (DUF662): ChIP-seq (seedling)
- AT3G52905, Polynucleotidyl transferase, ribonuclease H-like superfamily protein: ChIP-seq (seedling)

Regulon: PIF4 regulon
Regulator gene: AT2G43010, phytochrome interacting factor 4
